A biosynthetic gene cluster
Organism: Cystobacter sp. SBCb004 (NCBI taxon 764904)
Biosynthetic class: NRPS, Type I; PKS
Locus: GU002154.1
Annotation: completeness unknown, quality questionable.

Genes, in cluster order
- ADH04671.1: hypothetical protein
- ADH04672.1: hypothetical protein
- ADH04673.1: hypothetical protein. predicted role: biosynthetic, additional; domains PF00561, Abhydrolase_6, Peptidase_S9
- tubA (ADH04674.1): TubA. predicted role: biosynthetic, additional; domain order Condensation_LCL
- ADH04675.1: hypothetical protein
- tubZ (ADH04676.1): TubZ. predicted role: biosynthetic, additional
- ADH04677.1: hypothetical protein. predicted role: other
- tubB (ADH04678.1): non-ribosomal peptide synthetase. predicted role: biosynthetic; domain order Condensation_LCL - AMP-binding - nMT - PCP
- tubC (ADH04679.1): non-ribosomal peptide synthetase. predicted role: biosynthetic; domain order Condensation_LCL - AMP-binding - PCP - Condensation_LCL - AMP-binding - nMT - PCP
- tubD (ADH04680.1): hybrid polyketide synthase/non-ribosomal peptide synthetase. predicted role: biosynthetic; domain order PKS_KS(Hybrid-KS) - PKS_AT - PKS_KR - PKS_DH2 - PKS_ER - PCP - Heterocyclization - AMP-binding - PP-binding
- tubE (ADH04681.1): non-ribosomal peptide synthetase. predicted role: biosynthetic; domain order Condensation_LCL - CAL_domain - PCP
- tubF (ADH04682.1): polyketide synthase. predicted role: biosynthetic; domain order PKS_KS(Hybrid-KS) - PKS_AT - cMT - PKS_KR - PKS_DH - PKS_ER - PCP - Thioesterase
- ADH04683.1: hypothetical protein
- ADH04684.1: hypothetical protein
- ADH04685.1: hypothetical protein
- ADH04686.1: hypothetical protein
- ADH04687.1: hypothetical protein

Assembly line
Modules named Unk have no recorded position, so they may be out of order or listed twice.
Module Unk01 on tubB (NRPS type1): adenylation selecting pipecolic acid [Structure-based inference; Feeding study; Mass spectrometry]
Module Unk02 on tubC (NRPS type1): adenylation selecting isoleucine [Structure-based inference; Sequence-based prediction]
Module Unk03 on tubC (NRPS type1): adenylation selecting valine [Structure-based inference; Sequence-based prediction]
Module Unk04 on tubD (NRPS type1): adenylation selecting cysteine [Structure-based inference; Sequence-based prediction]

References: PMID 20338521, PMID 22444591

This cluster makes tubulysin A, tubulysin B, tubulysin C, tubulysin D and 5 more (MIBiG BGC0001344).

Compounds
- tubulysin A: C43H65N5O10S, 843.4452 Da; SMILES CCC(C)C(NC(=O)C1CCCCN1C)C(=O)N(COC(=O)CC(C)C)C(CC(OC(C)=O)C1=NC(=CS1)C(=O)NC(CC(C)C(O)=O)CC1=CC=C(O)C=C1)C(C)C; database ids npatlas:NPA016692, pubchem:12134544
- tubulysin B: C42H63N5O10S, 829.4296 Da; SMILES CCCC(=O)OCN(C(CC(OC(C)=O)C1=NC(=CS1)C(=O)NC(CC(C)C(O)=O)CC1=CC=C(O)C=C1)C(C)C)C(=O)C(NC(=O)C1CCCCN1C)C(C)CC; database ids npatlas:NPA019305, pubchem:12134545
- tubulysin C: C41H61N5O10S, 815.4139 Da; SMILES [H][C@](C)(CC)[C@]([H])(NC(=O)[C@H]1CCCCN1C)C(=O)N(COC(=O)CC)[C@H](C[C@@H](OC(C)=O)C1=NC(=CS1)C(=O)N[C@H](C[C@H](C)C(O)=O)CC1=CC=C(O)C=C1)C(C)C; database ids npatlas:NPA09616, pubchem:11262920
- tubulysin D: C43H65N5O9S, 827.4503 Da; SMILES CCC(C)C(NC(=O)C1CCCCN1C)C(=O)N(COC(=O)CC(C)C)C(CC(OC(C)=O)C1=NC(=CS1)C(=O)NC(CC(C)C(O)=O)CC1=CC=CC=C1)C(C)C; database ids npatlas:NPA013309, pubchem:12134546
- tubulysin E: C42H63N5O9S, 813.4346 Da; SMILES CCCC(=O)OCN(C(CC(OC(C)=O)C1=NC(=CS1)C(=O)NC(CC(C)C(O)=O)CC1=CC=CC=C1)C(C)C)C(=O)C(NC(=O)C1CCCCN1C)C(C)CC; database ids npatlas:NPA015172, pubchem:12134547
- tubulysin F: C41H61N5O9S, 799.4190 Da; SMILES [H][C@](C)(CC)[C@]([H])(NC(=O)[C@H]1CCCCN1C)C(=O)N(COC(=O)CC)[C@H](C[C@@H](OC(C)=O)C1=NC(=CS1)C(=O)N[C@H](C[C@H](C)C(O)=O)CC1=CC=CC=C1)C(C)C; database ids npatlas:NPA013163, pubchem:11285812
- tubulysin G: C43H63N5O10S, 841.4296 Da; SMILES [H][C@](C)(CC)[C@]([H])(NC(=O)[C@H]1CCCCN1C)C(=O)N(COC(=O)C=C(C)C)[C@H](C[C@@H](OC(C)=O)C1=NC(=CS1)C(=O)N[C@H](C[C@H](C)C(O)=O)CC1=CC=C(O)C=C1)C(C)C; database ids npatlas:NPA018484, pubchem:101355563
- tubulysin H: C40H59N5O9S, 785.4033 Da; SMILES [H][C@](C)(CC)[C@]([H])(NC(=O)[C@H]1CCCCN1C)C(=O)N(COC(C)=O)[C@H](C[C@@H](OC(C)=O)C1=NC(=CS1)C(=O)N[C@H](C[C@H](C)C(O)=O)CC1=CC=CC=C1)C(C)C; database ids npatlas:NPA01723, pubchem:11411735
- tubulysin I: C40H59N5O10S, 801.3983 Da; SMILES [H][C@](C)(CC)[C@]([H])(NC(=O)[C@H]1CCCCN1C)C(=O)N(COC(C)=O)[C@H](C[C@@H](OC(C)=O)C1=NC(=CS1)C(=O)N[C@H](C[C@H](C)C(O)=O)CC1=CC=C(O)C=C1)C(C)C; database ids npatlas:NPA011260, pubchem:11422937